Kinetic measurements of one enzymatic reaction
Agaricus bisporus: monophenol monooxygenase (EC 1.14.18.1).
  - forward direction; rate law Michaelis-Menten; pH 7, 25 °C; Km(p-Bromophenol) 1.4e-05 M, concentration(p-Bromophenol) 0.000117 M, Vmax 1.1e-08 M s^-1, concentration(H2O2) 4.96e-05 M, concentration(unknown compound) 1.35e-07 M

Reaction: H2O2 + p-Bromophenol <-> H2O + 4-Bromocatechol (SABIO-RK)